Reaction catalysed:
- D-glucose 6-phosphate + H2O = D-glucose + phosphate
Rhea reactions: D-glucose 6-phosphate + H2O = D-glucose + phosphate (RHEA:16689); alpha-D-glucose 6-phosphate + H2O = alpha-D-glucose + phosphate (RHEA:44904)

This is EC 3.1.3.58, sugar-terminal-phosphatase.
Other names: xylitol-5-phosphatase
Class: Hydrolases (EC 3.-.-.-) > Acting on ester bonds (EC 3.1.-.-) > Phosphoric monoester hydrolases (EC 3.1.3.-)
Comments:
- Acts on sugars and polyols phosphorylated on the terminal carbon, with a preference for sugars with a D-erythro-configuration, e.g. good substrates are glucose 6-phosphate, mannose 6-phosphate, 6-phosphogluconate, erythrose 4-phosphate and xylitol 5-phosphate.
